EC 2.4.2.36: NAD(+)--diphthamide ADP-ribosyltransferase

Other names: ADP-ribosyltransferase; mono(ADP-ribosyl)transferase
Class: Transferases (EC 2.-.-.-) > Glycosyltransferases (EC 2.4.-.-) > Pentosyltransferases (EC 2.4.2.-)
Reaction catalysed:
- diphthamide-[translation elongation factor 2] + NAD(+) = N-(ADP-D-ribosyl)diphthamide-[translation elongation factor 2] + nicotinamide + H(+)
Rhea reactions: diphthamide-[translation elongation factor 2] + NAD(+) = N-(ADP-D-ribosyl)diphthamide-[translation elongation factor 2] + nicotinamide + H(+) (RHEA:11820)
Comments:
- Dihtheria toxin and some other bacterial toxins catalyze this reaction, which inactivates translation elongation factor 2 (EF2).
- The acceptor is diphthamide, a unique modification of a histidine residue in the elongation factor found in archaebacteria and all eukaryotes, but not in eubacteria. cf. EC 2.4.2.31.
- The relevant histidine of EF2 is His(715) in mammals, His(699) in yeast and His(600) in Pyrococcus horikoshii.

Swiss-Prot proteins (4 in 4 organisms):
- Corynephage beta: P00588
- Corynephage omega: P00587
- Pseudomonas aeruginosa (strain ATCC 15692 / DSM 22644 / CIP 104116 / JCM 14847 / LMG 12228 / 1C / PRS 101 / PAO1): eta (P11439)
- Vibrio cholerae: chxA (Q5EK40)
